CRIP2: innate immunity interactions
Curated in InnateDB. Organism: Homo sapiens.

- APP physically associates with CRIP2 (physical association). protein array, PMID 21832049